The Anion Exchanger (AE) Family (TC 2.A.31)

Transporter Classification Database family. Class 2: Electrochemical Potential-driven Transporters; subclass 2.A: Porters (uniporters, symporters, antiporters). Superfamily: APC Superfamily. 33 transport systems.

2.A.31.1.1  Anion exchanger (HCO3-:Cl- antiporter; also transports a variety of inorganic and organic anions. Anionic phospholipids are 'flipped' from one monolayer to the other in erythrocytes and the nephron). Mutations cause Southeast Asian ovalocytosis (SAO) hereditary spherocytosis and distal renal tubular acidosis (dRTA) with impaired acid secretion in humans (Kittanakom et al., 2008; Toye et al., 2008).
  Example: AE1 of Homo sapiens [Animals]
  Substrates: chloride, sodium(1+), potassium(1+), anion, hydrogencarbonate, inorganic anion, organic anion, phospholipid
  Protein: SLC4A1 (P02730) - Band 3 anion transport protein - Homo sapiens (Human) - 14 TMS - Membrane / Multi-pass membrane protein
  Structures: 1BH7, 1BNX, 1BTQ, 1BTR, 1BTS, 1BTT, 1BZK, 1HYN, 2BTA, 2BTB, 3BTB, 4KY9, 4YZF
  OMIM: 109270, 110500, 112010, 112050, 130600, 179800, 601550, 601551, 611590, 612653
  PMIDs: 3223947, 2594752, 16252102, 15489334, 2790053, 6345535, 701248, 7506871, 6615451, 1352774, 8547122, 3372523, 1998697, 1885574, 10942405, 18083107, 8508760, 8045253, 8168533, 8527430, 9454576, 9765907, 9709005, 1678289, 1722314, 1378323, 1538405, 8343110, 8471774, 8206915, 7812009, 7530501, 8943874, 8640229, 9207478, 9012689, 9233560, 9312167, 9191821, 9973643, 9845551, 9854053, 9600966, 9709782, 10580570, 10926824, 10942416, 10745622, 11208088, 10738034, 11061863, 11155072, 11380459, 15211439, 14734552, 15813913, 16227998, 1527044, 7665627, 21269460
  Pfam: PF07565, PF00955

2.A.31.1.2  Anion exchanger-2 (AE2; 1241 aas); catalyzes Cl-:HCO3- exchange; forms a metabolon with the carbonic anhydrase, Car2 (AAH11949) (Gonzalez-Begne et al., 2007) AnimalsAE2 of Homo sapiens (P04920)
  Substrates: chloride, hydrogencarbonate
  Protein: SLC4A2 (P04920) - Anion exchange protein 2 - Homo sapiens (Human) - 14 TMS - Membrane / Multi-pass membrane protein
  OMIM: 109280
  PMIDs: 1562608, 14702039, 15489334, 3015590, 18669648, 19413330, 19690332, 17389395, 21269460
  Pfam: PF07565, PF00955

2.A.31.1.3  Anion exchange protein 3 (AE 3; AE3) (Anion exchanger 3) (CAE3/BAE3) (Cardiac/brain band 3-like protein) (Neuronal band 3-like protein) (Solute carrier family 4 member 3). The motif LDADD is a binding site for the N-terminal basic region of carbonic ahnydride II (not I), facilitating bicarbonate transport (Moraes and Reithmeier 2012). An isoform of this Na+-independent Cl-/HCO3- exchanger is involved in myocardial pHi recovery from intracellular alkalization (Chiappe de Cingolani et al. 2006).
  Example: Eukaryota Metazoa SLC4A3 of Homo sapiens
  Substrates: chloride, anion, hydrogencarbonate
  Protein: SLC4A3 (P48751) - Anion exchange protein 3 - Homo sapiens (Human) - 12 TMS - Membrane / Multi-pass membrane protein
  PMIDs: 7923606, 14702039, 15815621, 15489334, 17924679
  Pfam: PF07565, PF00955

2.A.31.1.4  Anion exchanger 1 (AE1, Band 3 anion exchanger, Slc4a1) of 918 aas and 13 TMSs in a 1 + 12 TMS arrangement that looks like a 1 + 6 + 6 arrangement. The protein functions both as a transporter that mediates electroneutral inorganic anion exchange (e.g., Cl- against HCO3-) across the cell membrane and as a structural protein. It is a major integral membrane glycoprotein of the erythrocyte membrane required for normal flexibility and stability of the erythrocyte membrane and for normal erythrocyte shape via the interactions of its N-terminal cytoplasmic domain with cytoskeletal proteins, glycolytic enzymes, and hemoglobin. It mediates chloride-bicarbonate exchange in the kidney, and is required for normal acidification of the urine. A mutant containing the sole C462 can drive a marginal Cl- current, but the minimal configuration necessary to get optimal functional expression includes residues C462, C583 and C588 (Martial et al. 2007). Trout AE1 can function both as a antiporter or a channel, and mutations affecting one or the other function or both have been isolated (Martial et al. 2006).
  Example: Eukaryota Metazoa AE1 of Oncorhynchus mykiss (Rainbow trout) (Salmo gairdneri)
  Substrates: chloride, anion, hydrogencarbonate
  Protein: slc4a1 (P32847) - Band 3 anion exchange protein - Oncorhynchus mykiss (Rainbow trout) (Salmo gairdneri) - 13 TMS - Cell membrane / Multi-pass membrane protein

2.A.31.1.5  Boron transporter, NcBC1 or BTR1 or SLC4a11. In the absence of borate, it functions as a Na+ and OH- (H+) channel. In the presence of borate, it functions as an electrogenic Na+-coupled borate cotransporter (Park et al., 2004). Three genetic corneal dystrophies (congenital hereditary endothelial dystrophy type 2 (CHED2), Harboyan syndrome and Fuchs endothelial corneal dystrophy (FECD) arise from mutations of the SLC4a11 gene, which cause blindness from fluid accumulation in the corneal stroma. It can mediate water flux at a rate comparable to aquaporin in a process that is independent of solute transport (Vilas et al. 2013). The system has been reviewed by Patel and Parker 2015. A 3-d homology model rationalizes various pathology-causing mutations (Badior et al. 2016). SLC4A11 is also a cell adhesion molecule involving extracellular loop 3, and cell adhesion defects contribute to FECD and CHED pathology (Malhotra et al. 2019). pH-dependence of Slc4a11-mediated H+ conductance is influenced by intracellular lysine residues and modified by disease-linked mutations (Quade et al. 2020). Corneal dystrophy mutations R125H and R804H disable SLC4A11 by altering the extracellular pH dependence of the intracellular pK that governs H+/OH- transport (Quade et al. 2022). Structural insights into the conformational changes of BTR1/SLC4A11 in complex with PIP(2) have been described (Lu et al. 2023). Mutations in SLC4A11 can give rise to autosomal recessive congenital hereditary corneal dystrophy (Chibani et al. 2022). Elevated SLC4A11 expression promotes overian cancer progression via interaction with the epidermal growth factor receptor (EGFR) (Peng et al. 2025).
  Example: Eukaryota Metazoa, Chordata SLC4A11 of Homo sapiens
  Substrates: sodium(1+), hydron, borate
  Protein: SLC4A11 (Q8NBS3) - Solute carrier family 4 member 11 - Homo sapiens (Human) - 13 TMS - Cell membrane / Multi-pass membrane protein
  OMIM: 217400, 217700, 610206
  PMIDs: 11302728, 11780052, 15489334, 14702039, 15525507, 18024964, 16767101, 16825429, 17220209, 22072594, 17397048, 17679935, 18474783, 19369245, 20108384, 20848555, 20185830, 21203343
  Pfam: PF00955, PF00359

2.A.31.2.1  Electroneutral Na+:HCO3- cotransporter (NBC) Animals NBCn1-D of Rattus norvegicus
  Substrates: sodium(1+), hydrogencarbonate
  Protein: Slc4a7 (Q9R1N3) - Sodium bicarbonate cotransporter 3 - Rattus norvegicus (Rat) - 10 TMS - Basolateral cell membrane / Multi-pass membrane protein
  PMIDs: 10850716, 10662737, 11053051, 10975418, 12403779, 15075186, 14673192, 16301216, 15718246, 16126812
  Pfam: PF07565, PF00955

2.A.31.2.2  Electrogenic Na+:HCO3- cotransporter, rkNBC. The human homologue is stimulated by carbonic anhydrase II which together form a transport metabolon (Becker and Deitmer, 2007). The human orthologue is NBCe1/SLC4A4;Q9Y6R1. The bicarbonate channel in the C-terminal two-thirds of the protein is regulated by the N-terminal hydrophilic domain (Chang et al., 2008). The topological location and structural importance of the NBCe1-A residues mutated in proximal renal tubular acidosis have been identified (Zhu et al., 2010).
  Example: rkNBC (NBCl) of Rattus norvegicus [Animals]
  Protein: Slc4a4 (Q9JI66) - Electrogenic sodium bicarbonate cotransporter 1 - Rattus norvegicus (Rat) - 10 TMS - Basolateral cell membrane / Multi-pass membrane protein
  PMIDs: 9486238, 9841505, 10837348, 10648705, 11592950, 11703600, 12444017, 12604466, 15329059, 15781297
  Pfam: PF07565, PF00955

2.A.31.2.3  Electrogenic Na+:HCO3- symporter/Cl- antiporter, NCBE (regulates intracellular pH) (Wang et al., 2000). Expressed in specific brain cell types; glycosylation required for functional expression (Chen et al., 2008). (Loss reduces brain ventricle volume and protects against fatal epileptic seizures in mice; involved in the control of neuronal pH and excitability; may contribute to the secretion of cerebrospinal fluid) (Jacobs et al., 2008). The human orthologue (Q6U841) is an electroneutral Na+/HCO3- cotransporter (NBCn2 or NCBE) with Cl- self exchange activity (Parker et al., 2008) Animals NCBE of Mus musculus
  Substrates: chloride, sodium(1+), hydrogencarbonate
  Protein: Slc4a10 (Q5DTL9) - Sodium-driven chloride bicarbonate exchanger - Mus musculus (Mouse) - 10 TMS - Cell membrane / Multi-pass membrane protein
  PMIDs: 10993873, 15489334, 14592810, 16452087, 17114649
  Pfam: PF07565, PF00955

2.A.31.2.4  Electroneutral Na+-driven HCO3-/Cl- (+ H+) exchanger, NDCBE1 Animals NDCBE1 of Homo sapiens
  Substrates: chloride, sodium(1+), hydrogencarbonate
  Protein: SLC4A8 (Q2Y0W8) - Electroneutral sodium bicarbonate exchanger 1 - Homo sapiens (Human) - 10 TMS - Membrane / Multi-pass membrane protein
  Structures: 5JHO
  OMIM: 605024
  PMIDs: 11133997, 9872452, 17974005, 15489334, 10362779, 17715183, 18669648
  Pfam: PF07565, PF00955

2.A.31.2.5  Kidney apical membrane anion exchanger of β-intercalated cells, AE4a Animals AE4a of Oryctolagus cuniculus
  Substrates: anion
  Protein: SLC4A9 (Q9GKY1) - Anion exchange protein 4 - Oryctolagus cuniculus (Rabbit) - 10 TMS - Apical cell membrane / Multi-pass membrane protein
  PMIDs: 11102437
  Pfam: PF07565, PF00955

2.A.31.2.6  The Na+-dependent Cl-/HCO3- exchanger, NDAE1 (Romero et al., 2000)AnimalsNDAE1 of Drosophila melanogaster (Q9VM32)
  Substrates: chloride, hydrogencarbonate
  Protein: Ndae1 (Q9VM32) - Na+ driven anion exchanger NDAE1 - Drosophila melanogaster (Fruit fly) - 12 TMS - Membrane / Multi-pass membrane protein
  PMIDs: 10731132, 12537572, 10827195
  Pfam: PF07565, PF00955

2.A.31.2.7  Squid Na+-dependent Cl-/HCO3- symporter, NDCBE (1198 aas) (Piermarini et al., 2007b)
  Example: NDCBE of Loligo pealei (Q8I8G6) [Squid]
  Substrates: chloride, hydrogencarbonate
  Protein: Q8I8G6 - NDCBE - Loligo pealeii - 12 TMS - Membrane / Multi-pass membrane protein
  PMIDs: 12748067
  Pfam: PF07565, PF00955

2.A.31.2.8  HCO3-:Na+ symporter, NBCe2 (3:1 stoichiometry) (Millar and Brown, 2008)
  Example: NBCe2 of Mus musulus (Q9BY07) [Animals]
  Substrates: sodium(1+), hydrogencarbonate
  Protein: SLC4A5 (Q9BY07) - Electrogenic sodium bicarbonate cotransporter 4 - Homo sapiens (Human) - 12 TMS - Apical cell membrane / Multi-pass membrane protein
  OMIM: 606757
  PMIDs: 10978526, 11087115, 12063394, 11788353, 11997242, 12388414, 15489334, 17715183
  Pfam: PF07565, PF00955

2.A.31.2.9  The eletrogenic Na+ bicarbonate cotransporter (NBCe1) (Sussman et al., 2009).
  Example: NBCe1 of Danio rerio (Q3ZMH2) [Animals]
  Substrates: sodium(1+), hydrogencarbonate
  Protein: slc4a4a (Q3ZMH2) - Electrogenic Na+ bicarbonate cotransporter - Danio rerio (Zebrafish) - 10 TMS - Endoplasmic reticulum-Golgi intermediate compartment membrane / Single-pass type I membrane protein
  PMIDs: 19625604
  Pfam: PF07565, PF00955

2.A.31.2.10  The Na+-driven Cl--HCO3- exchanger, ABTS-1 (extrudes Cl- from the cell) (Bellemer et al., 2011).
  Example: Eukaryota Metazoa ABTS-1 of Caenorhabditis elegans (B3WFV9)
  Substrates: chloride, hydrogencarbonate
  Protein: abts-1 (B3WFV9) - Protein F52B5.1c, partially confirmed by transcript evidence - Caenorhabditis elegans - 10 TMS
  PMIDs: 9851916
  Pfam: PF07565, PF00955

2.A.31.2.11  Sodium bicarbonate cotransporter 3 (Sodium bicarbonate cotransporter 2) (Sodium bicarbonate cotransporter 2b) (Bicarbonate transporter) (Solute carrier family 4 member 7) Eukaryota Metazoa SLC4A7 of Homo sapiens
  Substrates: sodium(1+), hydrogencarbonate
  Protein: SLC4A7 (Q9Y6M7) - Sodium bicarbonate cotransporter 3 - Homo sapiens (Human) - 10 TMS - Basolateral cell membrane / Multi-pass membrane protein
  PMIDs: 9610397, 10347222, 17974005, 16641997, 12403779, 12444018, 14736710, 15144186, 16301216, 18220336, 18669648, 19349973, 19690332
  Pfam: PF07565, PF00955

2.A.31.2.12  Electrogenic sodium bicarbonate cotransporter 1, NBCe1 (Sodium bicarbonate cotransporter, NBC) (Na+/HCO3- cotransporter) (Solute carrier family 4 member 4) (kNBC1) of 1079 aas (Boron et al. 2009). Mutations cause proximal renal tubular acidosis and ocular pathology (Demirci et al. 2006). NBCe1, together with carbonic anhydrase II, CAII, provides an efficient mechanism of bicarbonate sensing in cortical astrocytes (Theparambil et al. 2017). NBCe1-B is widely expressed in many tissues, including the pancreas, submandibular gland, brain, heart, etc. It has very low activity under basal conditions due to auto-inhibition, but can be fully activated by interaction with IRBIT (TC# 8.A.151.1.1). IRBIT activates NBCe1-B by releasing the auto-inhibition module from the transmembrane domain (Su et al. 2020). NHE-3 (TC# 2.A.53.2.18) was markedly downregulated, while NBCe1 and the Na+-glucose transporter type-2 (SGLT2 or SGLT-2; TC#2.A.1.7.26) were upregulated after kidney transplantation (Velic et al. 2004). NBCe1 transports CO2 (Michenkova et al. 2021). R730 in hAE1 (TC# 2.A.31.1.1) is crucial for anion binding to both the entry and central sites, while in hNBCe1, a Na+ acts as an anchor for CO32- binding to the central site. Protonation of central acidic residues (E681 in hAE1 and D754 in hNBCe1) alters the ion dynamics in the permeation cavity and may contribute to the transport mode differences in SLC4 proteins (Zhekova et al. 2021). The phosphorylation status of Ser982 is not a key determinant of NBCe1 stoichiometry but correlates with NBCe1 activity (Alsufayan et al. 2021). NBCe1 in the influx mode may move 1 Na+ + 2 HCO3- across the plasma membrane, whereas in the efflux mode, it moves 1 Na+ +1 HCO3- +1 CO32- (Wu et al. 2022).
  Example: Eukaryota Opisthokonta SLC4A4 of Homo sapiens
  Substrates: sodium(1+), carbonate, hydrogencarbonate
  Protein: SLC4A4 (Q9Y6R1) - Electrogenic sodium bicarbonate cotransporter 1 - Homo sapiens (Human) - 10 TMS - Basolateral cell membrane / Multi-pass membrane protein
  Structures: 6CAA
  PMIDs: 9235899, 9651366, 10069984, 12907161, 15815621, 15489334, 11744745, 11743927, 12411514, 12604466, 14559244, 12534288, 14567693, 12730338, 15329059, 15273250, 15218065, 15563508, 15817634, 10545938, 15471865, 15713912, 15930088
  Pfam: PF07565, PF00955

2.A.31.2.13  Anion exchange protein 4 (AE 4) (Anion exchanger 4) (Sodium bicarbonate cotransporter 5) (Solute carrier family 4 member 9) Eukaryota Metazoa SLC4A9 of Homo sapiens
  Substrates: sodium(1+), hydrogencarbonate
  Protein: SLC4A9 (Q96Q91) - Anion exchange protein 4 - Homo sapiens (Human) - 10 TMS - Membrane / Multi-pass membrane protein
  PMIDs: 11302728, 11305939, 19413330
  Pfam: PF07565, PF00955

2.A.31.2.14  Sodium-driven chloride bicarbonate exchanger (Solute carrier family 4 member 10) of 1118 aas and 12 or 14 TMSs. This protein and SLC4A1 (TC# 2.A.31.1.1) are down-regulated in Meniere's disease (Sun et al. 2018).
  Example: Eukaryota Metazoa SLC4A10 of Homo sapiens
  Substrates: chloride, sodium(1+), hydrogencarbonate
  Protein: SLC4A10 (Q6U841) - Sodium-driven chloride bicarbonate exchanger - Homo sapiens (Human) - 10 TMS - Cell membrane / Multi-pass membrane protein
  PMIDs: 10993873, 15815621, 15489334, 17974005, 18669648
  Pfam: PF07565, PF00955

2.A.31.2.15  Sodium bicarbonate cotransporter, NBC, of 1194 aas and 12 TMSs. It can transport HCO3- (or a related species, such as CO32-). It functions in adaptation to pH stress, both acid- and base-stress (Cai et al. 2017).
  Example: Eukaryota Metazoa NBC of Litopenaeus vannamei (Pacific white shrimp)
  Substrates: carbonate, hydrogencarbonate
  Protein: AQX43455.1 - sodium bicarbonate cotransporter NBC - Litopenaeus vannamei - 12 TMS

2.A.31.2.16  Probable electroneutral Na+-driven bicarbonate transporter, NBC, of 1214 aas and 13 putative TMSs. It possibly functions by Cl- exchange as does the human ortholog (TC# 2.A.31.2.4). It is present in the flagellar plasma membrane (Gunaratne et al. 2006).
  Example: Eukaryota Metazoa NBC of Strongylocentrotus purpuratus
  Substrates: sodium hydrogencarbonate, anion
  Protein: NBC (Q1A708) - Anion exchange protein - Strongylocentrotus purpuratus (Purple sea urchin) - 10 TMS - Membrane / Multi-pass membrane protein

2.A.31.2.17  Electrogenic sodium bicarbonate cotransporter 4, NBC4 or SLC4A5, of 1137 aas and probably 12 TMSs in a 4 + 4 + 2 + 2 TMS arrangement (Sassani et al. 2002). NBC1 and NBC4 are electrogenic due to the coupling of one anionic and two cationic fluxes during each transport cycle. Other sodium bicarbonate cotransporters and members of the bicarbonate transporter superfamily catalyze electroneutral processes (Kurtz et al. 2004). It may have a housekeeping function in regulating the pH of tissues in which it is expressed. It may also play a role in mediating Na+:HCO3- cotransport in hepatocytes and intrahepatic cholangiocytes and could be important in protecting the renal paranchyma from alterations in the urinary pH.
  Example: Eukaryota Opisthokonta NBC4 of Homo sapiens
  Substrates: anion, hydrogencarbonate
  Protein: MBC19052.1 - MAG: HCO3- transporter - Planctomycetaceae bacterium - 11 TMS

2.A.31.2.18  Sodium bicarbonate transporter family protein [of 521 aas and 14 TMSs.
  Example: Bacteria Pseudomonadota Na+ bicarbonate transporter of Chromatocurvus halotolerans
  Substrates: sodium(1+), anion, hydrogencarbonate
  Protein: WP_117314592.1 - sodium bicarbonate transporter family protein - Chromatocurvus halotolerans - 14 TMS

2.A.31.2.19  Sodium bicarbonate transporter family protein of 522 aas and 12 or 13 TMSs.
  Example: Bacteria Actinomycetota Na+ bicarbonate transporter homolog of Mycobacterium szulgai
  Substrates: hydrogencarbonate
  Protein: WP_276075326.1 - sodium bicarbonate transporter family protein - Mycobacterium szulgai - 12 TMS

2.A.31.2.20  Uncharacterized Na+ bicarbonate symporter family protein of 373 aas and 7 TMSs, possibly corresponding to the first repeat unit of these porters. This protein could be a fragment of a full length protein.
  Example: Archaea UP of an archaeon
  Protein: RYH23693.1 - MAG: hypothetical protein EON65_17605 - archaeon - 6 TMS

2.A.31.3.1  Boron efflux transporter for xylem loadingPlantsBOR1 of Arabidopsis thaliana
  Substrates: boron atom
  Protein: BOR1 (Q8VYR7) - Boron transporter 1 - Arabidopsis thaliana (Mouse-ear cress) - 11 TMS - Membrane / Multi-pass membrane protein
  Structures: 5l25
  PMIDs: 12447444, 10617197, 14593172, 9390427, 16103374, 16805739, 20194745
  Pfam: PF00955

2.A.31.3.2  Boron efflux transporter, Ynl275w (Jennings et al., 2007)YeastYnl275 of Saccharomyces cerevisiae
  Substrates: boron atom
  Protein: BOR1 (P53838) - Boron transporter 1 - Saccharomyces cerevisiae (strain ATCC 204508 / S288c) (Baker's yeast) - 12 TMS - Cell membrane / Multi-pass membrane protein
  PMIDs: 9169873, 11401825, 14562106, 16923078, 16565073, 16847258, 17459946, 17166224
  Pfam: PF00955

2.A.31.3.3  Probable boron transporter 3 Eukaryota Viridiplantae BOR3 of Arabidopsis thaliana
  Substrates: boron atom
  Protein: BOR3 (Q93Z13) - Probable boron transporter 3 - Arabidopsis thaliana (Mouse-ear cress) - 11 TMS - Membrane / Multi-pass membrane protein
  PMIDs: 11130713, 14593172, 19376835
  Pfam: PF00955

2.A.31.3.4  Borate/boric acid (boron) efflux transporter, Bor1. Involved in boron deficiency tolerance (Cañon et al. 2013).
  Example: Eukaryota Viridiplantae Bor1 of Citrus macrophylla
  Substrates: borate, boric acid
  Protein: A5JUZ5 - Boron transporter - Citrus macrophylla - 11 TMS

2.A.31.3.5  Borate exporter of 666 aas and 13 TMSs with 5 cytooplasmic α-helices, Bot1. Also known as the barley root anion-permeable transporter. Confers tolerance to boron. It is believed to be trimeric. Transport is dependent on Na+ (Nagarajan et al. 2016).
  Example: Eukaryota Viridiplantae Bot1 of Hordeum vulgare
  Substrates: borate
  Protein: M0ULF4 - Boron transporter - Hordeum vulgare var. distichum (Domesticated barley) - 10 TMS

2.A.31.3.6  Inorganic anion transporter and exchanger, BOR1, of 701 aas and 11 TMSs. It transports borate and other anions (Diehn et al. 2019).
  Example: Eukaryota Viridiplantae BOR1 of Brassica napus (Rape)
  Substrates: borate, inorganic anion
  Protein: LOC106392337 (D5LG95) - Boron transporter - Brassica napus (Rape) - 11 TMS

2.A.31.3.7  Sodium bicarbonate transporter family protein of 568 aas and ~13 TMSs in a 7 + 6 TMS arrangement with two halves of similar sequence.
  Example: Archaea Na+:bicarbonate transporter of Asgard group archaeon
  Substrates: hydrogencarbonate
  Protein: MCP8718963.1 - MAG: sodium bicarbonate transporter family protein - Asgard group archaeon - 11 TMS

2.A.31.4.1  Boron transporter, NcBC1 (in the absence of borate, it functions as a Na+ and OH- (H+) channel; in the presence of borate, it functions as an electrogenic Na+-coupled borate cotransporter) (Park et al., 2004)AnimalsNaBC1 of Homo sapiens (Q8NBS3)
  Substrates: sodium(1+), hydron, borate, water